E3 ubiquitin ligase: Klhl21 (kelch-like 21)
Species: Mus musculus
Database: UbiBrowser, known E3 ligase substrates
Description: E3 family: BTB_3

Substrates (1):
- Aurkb (aurora kinase B): PMID 22199232
